RHEA:65168: preaustinoid A + AH2 + O2 = preaustinoid A1 + A + H2O

Left side:
- preaustinoid A: CHEBI:69023; formula C26H36O6, charge 0; SMILES C=C1[C@@]2(C)C[C@H]3[C@]4(C)CCC(=O)C(C)(C)[C@H]4CC[C@]3(C)[C@]1(C(=O)OC)C(=O)[C@@](C)(O)C2=O
- AH2 [hydrogen donor]: CHEBI:17499; formula H2R, charge 0; SMILES [H]*[H]
- O2 [dioxygen]: CHEBI:15379; formula O2, charge 0; SMILES O=O
Right side:
- preaustinoid A1: CHEBI:69026; formula C26H36O7, charge 0; SMILES C=C1[C@@]2(C)C[C@H]3[C@]4(C)CCC(=O)OC(C)(C)[C@H]4CC[C@]3(C)[C@]1(C(=O)OC)C(=O)[C@@](C)(O)C2=O
- A [hydrogen acceptor]: CHEBI:13193; formula R, charge 0; SMILES *
- H2O [water]: CHEBI:15377; formula H2O, charge 0; SMILES O
Reaction SMILES (left to right): [H][C@@]12C[C@]3(C)C(=C)[C@@](C(=O)OC)(C(=O)[C@@](C)(O)C3=O)[C@@]1(C)CC[C@]1([H])C(C)(C)C(=O)CC[C@@]21C.[H]*[H].O=O>>[H][C@@]12C[C@]3(C)C(=C)[C@@](C(=O)OC)(C(=O)[C@@](C)(O)C3=O)[C@@]1(C)CC[C@]1([H])C(C)(C)OC(=O)CC[C@@]21C.*.[H]O[H]
Status: approved, chemically balanced.

Enzymes curated in Swiss-Prot (4 proteins, 3 organisms):
- Aspergillus nidulans (strain FGSC A4 / ATCC 38163 / CBS 112.46 / NRRL 194 / M139) (Emericella nidulans): ausC, FAD-binding monooxygenase ausC (C8VE79; physiological direction left-to-right; experimental; PMID:23865690)
- Penicillium brasilianum: ausC, FAD-binding monooxygenase ausC (A0A0F7TXA5; physiological direction left-to-right; by similarity); prhK, FAD-binding monooxygenase prhK (A0A1E1FFN4; physiological direction left-to-right; experimental; PMID:27602587)
- Aspergillus calidoustus: ausC, FAD-binding monooxygenase ausC (A0A0U5HAQ4; physiological direction left-to-right; by similarity)

Literature: PMID:27602587, PMID:23865690
